PIP complex
Mus musculus, CORUM

Disruption of the PINCH-1-ILK-alpha-parvin complex significantly reduced the podocyte-matrix adhesion and foot process formation. The PIP complex promotes glomerular mesangial matrix deposition and protects podocytes from apoptosis.

Functions: cell adhesion; regulation of programmed cell death
Cell line: kidney
Purification: coimmunoprecipitation
Reference: PMID 15872073

Subunits (3):
- Parva (parvin, alpha): Alpha-parvin
- Ilk (integrin linked kinase): Integrin-linked protein kinase
- Lims1 (LIM and senescent cell antigen-like domains 1): LIM and senescent cell antigen-like-containing domain protein 1
